# Hepatocyte growth factor receptor (gene MET, UniProt Q769I5, BMDBP01162)

Organism: Bos taurus
Type: enzyme
EC: 2.7.10.1
General function: Involved in ATP binding
Specific function: Receptor tyrosine kinase that transduces signals from the extracellular matrix into the cytoplasm by binding to hepatocyte growth factor/HGF ligand. Regulates many physiological processes including proliferation, scattering, morphogenesis and survival. Ligand binding at the cell surface induces autophosphorylation of MET on its intracellular domain that provides docking sites for downstream signaling molecules. Following activation by ligand, interacts with the PI3-kinase subunit PIK3R1, PLCG1, SRC, GRB2, STAT3 or the adapter GAB1. Recruitment of these downstream effectors by MET leads to the activation of several signaling cascades including the RAS-ERK, PI3 kinase-AKT, or PLCgamma-PKC. The RAS-ERK activation is associated with the morphogenetic effects while PI3K/AKT coordinates prosurvival effects. During embryonic development, MET signaling plays a role in gastrulation, development and migration of muscles and neuronal precursors, angiogenesis and kidney formation. In adults, participates in wound healing as well as organ regeneration and tissue remodeling. Promotes also differentiation and proliferation of hematopoietic cells (By similarity).

## Associated metabolites
ADP